MT-ATP8: pathway-derived functional interactions
Reactome functional interaction network. Organism: Homo sapiens.

MT-ATP8 is functionally linked, without direction, to [same complex] ATP5F1A, ATP5F1B, ATP5F1C, ATP5F1D, ATP5F1E, ATP5MC1, ATP5MC2, ATP5MC3, ATP5ME, ATP5MF, ATP5MG, ATP5MJ, ATP5MK, ATP5PB, ATP5PD, ATP5PF, ATP5PO, DMAC2L, MT-ATP6.